Reaction: 1-Naphthylbutanoic acid + H2O = H(+) + 1-naphthol + butanoate
Mass and charge balanced.
Compounds:
- 1-Naphthylbutanoic acid (MNXM165493; sabiorkM:25702), C14H14O2, charge 0, SMILES CCC(C(=O)O)C1=CC=CC2=CC=CC=C21
- H2O (WATER; mnx:WATER), H2O, charge 0, SMILES [H]O[H]
- H(+) (MNXM1; mnx:PROTON), H, charge 1, SMILES [H+]
- 1-naphthol (MNXM4238; chebi:10319), C10H8O, charge 0, SMILES OC1=C2C=CC=CC2=CC=C1
- butanoate (MNXM458; chebi:17968), C4H7O2, charge -1, SMILES CCCC(=O)[O-]

The same reaction in each source database:
- SABIO-RK: H2O + 1-Naphthylbutanoic acid = Butanoate + alpha-Naphthol

Names: carboxylesterase; feruloyl esterase
EC numbers: 3.1.1.1 (carboxylesterase); 3.1.1.73 (feruloyl esterase)
Source identifiers: SABIO-RK 10723
MetaNetX MNXR129981
